nudB-yebC-ruvC
Escherichia coli K-12 MG1655, RegulonDB 14.5

Location: 1946855-1948632, reverse strand
Promoter sequences: the transcription start is the capital letter

Genes in order:
1. nudB (b1865): dihydroneopterin triphosphate diphosphatase
2. yebC (b1864): putative transcriptional regulator YebC
3. ruvC (b1863): crossover junction endodeoxyribonuclease RuvC

Transcription units:
- yebC, ruvC, from promoter yebCp (sigma70), start -34 from yebC, sequence gcggcgctcactaagtcctggagcaaccggcaggcgattgaacagtttgtaattaacgctGcctgaacaggcagggctatc; ends at a mapped terminator. Weak evidence, PMID 1657895, 1885548.
- ruvC, from promoter ruvCp (sigma70), start -63 from ruvC, sequence gtctgatcgatatgctggaagattgcgacgacgtgcaggaagtttaccataacggtgaaaTctctgatgaggtcgcagcga; ends at a mapped terminator. Weak evidence, PMID 1885548.
- nudB, yebC, ruvC, from promoter nudBp (sigma70), start -42 from nudB, sequence cgaaatcattcgcgttgcatcgaggcggcaactgagtgaactcccatgagcatagataacTatgtgaatgggatgagcgaa; ends at a mapped terminator. Weak evidence, PMID 1885548.
